urea degradation II

Source: MetaCyc pathway diagram

Processes:
1. urea + 2 H+ + H2O <=> 2 ammonium + CO2
   catalysed by: urease (UreA, UreC, UreB) (needs or is activated by urea, Ni2+); urease (UreC, UreA, UreB); urease

Identifier: PWY-5704
